Pathway figure: Novel NFKB/YY1/microRNA-10a regulatory circuit in fibroblast-like synoviocytes regulates inflammation in rheumatoid arthritis
Paper: A novel NF-κB/YY1/microRNA-10a regulatory circuit in fibroblast-like synoviocytes regulates inflammation in rheumatoid arthritis. Nan Mu, et al. Sci Rep. 2016;6:20059. PMC4731824, F8
Text mining of the figure suggests these Homo sapiens genes: MYD88, TRADD, TRAF2, IRAK4, IRAK1, TRAF6, BTRC, RELA, YY1, MMP1, MMP13
Text mining of the figure suggests these Mus musculus genes: Il1, Myd88, Tradd, Traf2, Rip, Irak4, Irak1, Traf6, Btrc, Rela, Yy1

Caption: NF-κB is liberated and enters the nucleus of RA FLSs when stimulated with TNF-α or IL-1β. Then, NF-κB is activated and binds to the promoter of YY1 and enhances its expression. The latter protein can act as a transcription factor and repress miR-10a expression by binding to the two YY1-binding sites located in the promoter region of miR-10a. Downregulated miR-10a subsequently promotes NF-κB activation and translocation by targeting IRAK4, TAK1 and BTRC. The activated NF-κB then further downregulates miR-10a via YY1. At the same time, this regulatory circuit promotes the release of various inflammatory factors, such as TNF-α, IL-1β, IL-6, IL-8, and MCP-1, and the metalloproteinases MMP-1 and MMP13, which are controlled by NF-κB and accelerate the proliferation, migration and invasion of FLSs in RA. The black lines indicate the canonical NF-κB pathway; the red lines indicate the regulatory circuit reported here.
